Text mining of the figure suggests these Homo sapiens genes: CD4, FOXP3, CD80, CD86, CD28

Caption: In the pro-inflammatory setting (left), APCs such as DCs present myelin-derived autoantigens via MHC II to naive CD4+ T cells (Signal 1). Co-stimulatory molecules CD80/86 on APCs bind to CD28 on T cells (Signal 2), and pro-inflammatory cytokines such as IL-12, IL-6, IFN-γ, and TNF-β (Signal 3) further drive the differentiation of pathogenic effector T cells. These T cells, along with autoantibodies produced by activated B cells, contribute to CNS demyelination and progression of autoimmune pathology in MS. In contrast, as shown through the tolerogenic pathway (right), MPs can be used for inverse vaccination by targeting DCs and modulating their phenotype. Upon uptake, these particles suppress the expression of co-stimulatory molecules (blocking Signal 2), while still presenting antigen (Signal 1) in the context of anti-inflammatory cytokines such as IL-10, IL-27, and TGF-β (Signal 3). This altered signaling environment promotes the differentiation of naive CD4+ T cells into regulatory T cells (e.g., Foxp3+ Tregs) instead of pro-inflammatory effectors, preserving immune tolerance and preventing autoimmunity
Paper: Antigen Specific Inverse Vaccination Strategies Using Particle Systems for Multiple Sclerosis. Kierstin A. Clark, et al. ACS Biomater Sci Eng. 2026 Jan 12;12(1). PMC12671924, F4
Pathway figure: In the pro-inflammatory setting (left), APCs such as DCs present myelin-derived autoantigens via MHC II to naive CD4+ T cells (Signal 1)
